Tuba8 (MGI:MGI:1858225)
GO-CAM causal activity model. Organism: Mus musculus.

Annotated activities:
- Tuba8 acts causally upstream of or within microtubule cytoskeleton organization [author statement supported by traceable reference: PMID 10772959]
- Tuba8 has structural constituent of cytoskeleton [author statement supported by traceable reference: PMID 10772959]
Other statements:
- Tuba8 (located in microtubule) [author statement supported by traceable reference: PMID 10772959]